Text mining of the figure suggests these Homo sapiens genes: LBR, MAEA, BRCA2, FANCD2, PSEN1, NDUFAB1, CPAT1

Caption: The in vitro modular assembly of synthetic PHA. The different metabolic modules are assembled and coupled to synthesize PHA using different substrates. Cell-free PHA synthesis can be achieved in vitro by assembling various metabolic modules and then coupling the PHA synthesis pathway to achieve the utilization of different substrates. The process typically involves generating acetyl-CoA modules and then combining them with the acetyl-CoA utilization pathway to synthesize the precursors of PHA. The enzymes related to central metabolism exhibit high activity, leading to a high rate of acetyl-CoA production and ensuring a sufficient substrate supply for the subsequent PHA synthesis pathway. While the utilization of fatty acids can directly lead to the synthesis of mcl-PHA, non-fatty acid substrates usually need to be converted into acetyl-CoA before participating in the synthesis of PHA. PBG: pentose, bifido, and glycolysis pathway [89]; SACA: synthetic acetyl-CoA pathway [104]
Paper: Exploring the Feasibility of Cell-Free Synthesis as a Platform for Polyhydroxyalkanoate (PHA) Production: Opportunities and Challenges. Huaming Dong, et al. Polymers (Basel). 2023 May;15(10). PMC10223960, F3
Pathway figure: In vitro modular assembly of synthetic PHA
